fumarate---(S)-2,3-diaminopropanoate ligase
EC 6.3.2.46
Class: Ligases > Forming carbon-nitrogen bonds > Acid-D-amino-acid ligases (peptide synthases)
Systematic name: fumarate:L-2,3-diaminopropanoate ligase (AMP-forming)
Also called: DdaG; fumarate:(S)-2,3-diaminopropanoate ligase (AMP-forming)

## Reaction
* ATP + fumarate + L-2,3-diaminopropanoate = AMP + diphosphate + N3-fumaroyl-L-2,3-diaminopropanoate

## Reactions in KEGG
* ATP + Fumarate + L-2,3-Diaminopropanoate <=> AMP + Diphosphate + N3-Fumaroyl-L-2,3-diaminopropanoate (R10940)

## Substrates
* ATP; fumarate; L-2,3-diaminopropanoate

## Products
* AMP; diphosphate; N3-fumaroyl-L-2,3-diaminopropanoate

## Pathways
* Biosynthesis of various antibiotics (map00998)
* Metabolic pathways (map01100)
* Biosynthesis of secondary metabolites (map01110)

## Comment
* The enzyme, characterized from the bacterium Enterobacter agglomerans, is involved in biosynthesis of dapdiamide tripeptide antibiotics, a family of fumaramoyl- and epoxysuccinamoyl-peptides named for the presence of an L-2,3-diaminopropanoate (DAP) moiety and two amide linkages in their scaffold.

## Orthologs
* fumarate---(S)-2,3-diaminopropanoate ligase (ddaG, K22113)

## History
* EC 6.3.2.46 created 2015

## References
* Hollenhorst MA et al. The ATP-dependent amide ligases DdaG and DdaF assemble the fumaramoyl-dipeptide scaffold of the dapdiamide antibiotics. Biochemistry 48:10467-72 (2009) PMID:19807062
